PHD finger protein 1
KEGG ortholog K11467
Symbol: PHF1, PCL1

Pathways
- Polycomb repressive complex (map03083)

Functional classification
- KEGG Orthology (KO) > Brite Hierarchies > Protein families: genetic information processing > Transcription factors
- KEGG Orthology (KO) > Brite Hierarchies > Protein families: genetic information processing > Chromosome and associated proteins
- Transcription factors > Eukaryotic type > Zinc finger > Other zinc fingers
- Chromosome and associated proteins > Eukaryotic type > Histone modification proteins > Polycomb repressive complex (PRC) and associated proteins > PRC2.1

Genes in model organisms
- Homo sapiens (human): PHF1
- Mus musculus (house mouse): Phf1
- Rattus norvegicus (rat): Phf1
- Danio rerio (zebrafish): phf1

References
- Sarma K et al. Ezh2 requires PHF1 to efficiently catalyze H3 lysine 27 trimethylation in vivo. Mol Cell Biol 28:2718-31 (2008) doi:10.1128/MCB.02017-07
- Simon JA and Kingston RE. Mechanisms of polycomb gene silencing: knowns and unknowns. Nat Rev Mol Cell Biol 10:697-708 (2009) doi:10.1038/nrm2763
